Regulon: CUC2 regulon
Species: Arabidopsis thaliana
Database: ATRM (Arabidopsis Transcriptional Regulatory Map)
Regulator gene: AT5G53950, NAC (No Apical Meristem) domain transcriptional regulator superfamily protein

Activated targets (6):
- KNAT6 (AT1G23380), homeobox protein knotted-1-like 6: PMID 16798887
- LAS (AT1G55580), GRAS family transcription factor: PMID 18346190
- BUM1 (AT1G62360), KNOX/ELK homeobox transcription factor: PMID 12610213, 17132741, 15882589, 14617069, 10079219, 16139212
- CUC3 (AT1G76420), NAC (No Apical Meristem) domain transcriptional regulator superfamily protein: PMID 12837947
- LSH3 (AT2G31160), LIGHT-DEPENDENT SHORT HYPOCOTYLS-like protein (DUF640): PMID 21435050
- LSH4 (AT3G23290), LIGHT-DEPENDENT SHORT HYPOCOTYLS-like protein (DUF640): PMID 21435050
